Listeria monocytogenes 10403S: enzymatic reactions outside pathways, EC 2.5

Source: 10403s_RastCyc

Reactions:
- cobinamide + ATP <=> adenosylcobinamide + PPPi (EC 2.5.1.17; BTUR2-RXN)
   enzyme: ATP:Cob(I)alamin adenosyltransferase (EC 2.5.1.17), ethanolamine utilization, encoded by LMRG_00627
   enzyme: Cob(I)alamin adenosyltransferase PduO (EC 2.5.1.17), encoded by LMRG_00607, LMRG_00655
- di-trans,di-cis-pentaprenyl diphosphate + isopentenyl diphosphate <=> H+ + di-trans,poly-cis-hexaprenyl diphosphate + diphosphate (EC 2.5.1.31; RXN-8994)
   enzyme: Undecaprenyl pyrophosphate synthetase (EC 2.5.1.31), encoded by LMRG_00765
- di-trans,poly-cis-heptaprenyl diphosphate + isopentenyl diphosphate <=> H+ + di-trans,poly-cis-octaprenyl diphosphate + diphosphate (EC 2.5.1.31; RXN-8996)
   enzyme: Undecaprenyl pyrophosphate synthetase (EC 2.5.1.31), encoded by LMRG_00765
- all-trans-geranyl-geranyl diphosphate + 3 isopentenyl diphosphate <=> all-trans-heptaprenyl diphosphate + 3 diphosphate (EC 2.5.1; RXN-11458)
   enzyme: Heptaprenyl diphosphate synthase component II (EC 2.5.1.30), encoded by LMRG_02186, LMRG_01077
   enzyme: Heptaprenyl diphosphate synthase component I (EC 2.5.1.30), encoded by LMRG_02185, LMRG_01079
- methanethiol + O-acetyl-L-homoserine <=> H+ + acetate + L-methionine (EC 2.5.1.49; O-ACETYLHOMOSERINE-THIOL-LYASE-RXN)
   enzyme: FIG000417: O-acetylhomoserine sulfhydrylase (EC 2.5.1.49) / O-succinylhomoserine sulfhydrylase (EC 2.5.1.48), encoded by LMRG_00277
- (2E,6E)-farnesyl diphosphate + isopentenyl diphosphate <=> geranylgeranyl diphosphate + diphosphate (EC 2.5.1; RXN0-5180)
   enzyme: Undecaprenyl pyrophosphate synthetase (EC 2.5.1.31), encoded by LMRG_00765
- di-trans,poly-cis-octaprenyl diphosphate + isopentenyl diphosphate <=> H+ + di-trans,poly-cis-nonaprenyl diphosphate + diphosphate (EC 2.5.1.31; RXN-8997)
   enzyme: Undecaprenyl pyrophosphate synthetase (EC 2.5.1.31), encoded by LMRG_00765
- di-trans,poly-cis-hexaprenyl diphosphate + isopentenyl diphosphate <=> H+ + di-trans,poly-cis-heptaprenyl diphosphate + diphosphate (EC 2.5.1.31; RXN-8995)
   enzyme: Undecaprenyl pyrophosphate synthetase (EC 2.5.1.31), encoded by LMRG_00765
- sn-glycerol-1-phosphate + all-trans-geranyl-geranyl diphosphate <=> 3-O-geranylgeranyl-sn-glycerol-1-phosphate + diphosphate (EC 2.5.1.41; 2.5.1.41-RXN)
   enzyme: (S)-3-O-geranylgeranylglyceryl phosphate synthase, encoded by LMRG_02511
- di-trans,poly-cis-nonaprenyl diphosphate + isopentenyl diphosphate <=> H+ + di-trans,poly-cis-decaprenyl diphosphate + diphosphate (EC 2.5.1.31; RXN-8998)
   enzyme: Undecaprenyl pyrophosphate synthetase (EC 2.5.1.31), encoded by LMRG_00765
- geranylgeranyl diphosphate + isopentenyl diphosphate <=> H+ + di-trans,di-cis-pentaprenyl diphosphate + diphosphate (EC 2.5.1.31; RXN-8993)
   enzyme: Undecaprenyl pyrophosphate synthetase (EC 2.5.1.31), encoded by LMRG_00765
- O-acetyl-L-serine + thiosulfate <=> H+ + S-sulfo-L-cysteine + acetate (EC 2.5.1.47; SULFOCYS-RXN)
   enzyme: Cysteine synthase (EC 2.5.1.47), encoded by LMRG_02645
- 2 H+ + ammonia + 2-oxobutanoate + succinate <=> O-succinyl-L-homoserine + H2O (EC 2.5.1.48; METBALT-RXN)
   enzyme: FIG000660: Cystathionine gamma-synthase (EC 2.5.1.48), encoded by LMRG_01287
   enzyme: FIG000417: O-acetylhomoserine sulfhydrylase (EC 2.5.1.49) / O-succinylhomoserine sulfhydrylase (EC 2.5.1.48), encoded by LMRG_00277
- dimethylallyl diphosphate + a tRNA <=> a tRNA containing N6-dimethylallyladenosine + diphosphate (EC 2.5.1.75; RXN0-6274)
   enzyme: tRNA delta(2)-isopentenylpyrophosphate transferase, encoded by miaA (LMRG_00744)
